Organism: Lachnoclostridium phytofermentans (strain ATCC 700394 / DSM 18823 / ISDg) (Clostridium phytofermentans)

Sub-pathway: acetyl-CoA from acetate
Step 1 of 2: Acetate kinase, gene ackA (Cphy_1327), UniProt A9KNV3, EC 2.7.2.1
  acetate + ATP = acetyl phosphate + ADP [RHEA:11352]
  Cofactors: Mg(2+), Mn(2+)
  Location: Cytoplasm
  Evidence for the pathway: by sequence model

Pathway: acetyl-CoA biosynthesis (metabolic intermediate biosynthesis) in Lachnoclostridium phytofermentans (strain ATCC 700394 / DSM 18823 / ISDg) (Clostridium phytofermentans).
